Probable ATP-dependent RNA helicase DDX60 (gene DDX60, UniProt Q8IY21, HMDBP11691, locus 4q32.3); also called DEAD box protein 60

Organism: Homo sapiens
EC: 3.6.4.13
Specific function: Positively regulates DDX58/RIG-I- and IFIH1/MDA5-dependent type I interferon and interferon inducible gene expression in response to viral infection. Binds ssRNA, dsRNA and dsDNA and can promote the binding of DDX58/RIG-I to dsRNA. Exhibits antiviral activity against hepatitis C virus and vesicular stomatitis virus (VSV).

Associated metabolites:
Adenosine triphosphate; Water; ADP; Phosphate

Gene Ontology:
Biological process: positive regulation of RIG-I signaling pathway; defense response to virus; innate immune response; positive regulation of MDA-5 signaling pathway; response to virus
Cellular component: cytoplasm
Molecular function: ATP-dependent helicase activity; double-stranded RNA binding; double-stranded DNA binding; single-stranded RNA binding; ATP binding